MNXR158646: Medium-Chain Acyl Coenzyme A Dehydrogenase

Reaction: heptanoyl-CoA + FAD = FADH2 + 2 H(+) + (2E)-heptenoyl-CoA
Mass and charge balanced.
Compounds:
- heptanoyl-CoA (MNXM1104615; chebi:78811), C28H44N7O17P3S, charge -4, SMILES CCCCCCC(=O)SCCNC(=O)CCNC(=O)[C@H](O)C(C)(C)COP(=O)([O-])OP(=O)([O-])OC[C@H]1O[C@@H](N2C=NC3=C2N=CN=C3N)[C@H](O)[C@@H]1OP(=O)([O-])[O-]
- FAD (MNXM1364149; chebi:57692), C27H33N9O15P2, charge 0, SMILES CC1=CC2=C(C=C1C)N(C[C@H](O)[C@H](O)[C@H](O)COP(=O)(O)OP(=O)(O)OC[C@H]1O[C@@H](N3C=NC4=C3N=CN=C4N)[C@H](O)[C@@H]1O)C1=NC(=O)NC(=O)C1=N2
- FADH2 (MNXM1105762; chebi:58307), C27H33N9O15P2, charge -2, SMILES CC1=CC2=C(C=C1C)N(C[C@H](O)[C@H](O)[C@H](O)COP(=O)([O-])OP(=O)([O-])OC[C@H]1O[C@@H](N3C=NC4=C3N=CN=C4N)[C@H](O)[C@@H]1O)C1=C(N2)C(=O)NC(=O)N1
- H(+) (MNXM1; mnx:PROTON), H, charge 1, SMILES [H+]
- (2E)-heptenoyl-CoA (MNXM744515; chebi:166980), C28H42N7O17P3S, charge -4, SMILES CCCC/C=C/C(=O)SCCNC(=O)CCNC(=O)[C@H](O)C(C)(C)COP(=O)([O-])OP(=O)([O-])OC[C@H]1O[C@@H](N2C=NC3=C2N=CN=C3N)[C@H](O)[C@@H]1OP(=O)([O-])[O-]

The same reaction in each source database:
- BiGG HMR_3198 (Medium-Chain Acyl Coenzyme A Dehydrogenase): Flavin adenine dinucleotide reduced + (2E)-Heptenoyl Coenzyme A = Flavin adenine dinucleotide oxidized + Heptanoyl Coenzyme A
- VMH HMR_3198: Flavin adenine dinucleotide oxidized + Heptanoyl-CoA => Flavin adenine dinucleotide reduced + (2E)-Heptenoyl Coenzyme A
